Caption: Reactions involving L-glutamate. This figure has been drawn using the tools available at Metacyc [37].
Paper: Bioinformatic analysis of an unusual gene-enzyme relationship in the arginine biosynthetic pathway among marine gamma proteobacteria: implications concerning the formation of N-acetylated intermediates in prokaryotes. Ying Xu, et al. BMC Genomics. 2006;7:4-4. PMC1382215, F2
Pathway figure: Reactions involving L-glutamate
